Mrpl21 (MGI:MGI:2660674)
Organism: Mus musculus
Type: Gene Ontology causal activity model

Other statements:
- Mrpl21 (located in mitochondrion) [PMID 18614015]